Organism: Homo sapiens

Regulation collected from pathway and interaction resources:
1. PCNA (DNA sliding clamp PCNA) activates [this complex] [SIGNOR, SPIKE; PMID 12930972, 12711691]
2. Signalling regulators without a cited paper, each activates [this complex]: EXO1 [KEGG-MEDICUS]

Intercellular roles and location: intracellular

Target: POLE+POLE2+POLE3+POLE4
Identifier: complex of P56282_Q07864_Q9NR33_Q9NRF9